MNXR116706: RXN-11107.c

Reaction: NADH + D-ribulose 5-phosphate + H(+) = D-arabitinol 5-phosphate + NAD(+)
Mass and charge balanced.
Compounds:
- NADH (MNXM10; chebi:57945), C21H27N7O14P2, charge -2, SMILES NC(=O)C1=CN([C@@H]2O[C@H](COP(=O)([O-])OP(=O)([O-])OC[C@H]3O[C@@H](N4C=NC5=C4N=CN=C5N)[C@H](O)[C@@H]3O)[C@@H](O)[C@H]2O)C=CC1
- D-ribulose 5-phosphate (MNXM145; chebi:58121), C5H9O8P, charge -2, SMILES O=C(CO)[C@H](O)[C@H](O)COP(=O)([O-])[O-]
- H(+) (MNXM1; mnx:PROTON), H, charge 1, SMILES [H+]
- D-arabitinol 5-phosphate (MNXM17059; metacycM:CPD-12080), C5H11O8P, charge -2, SMILES O=P([O-])([O-])OC[C@@H](O)[C@@H](O)[C@H](O)CO
- NAD(+) (MNXM8; chebi:57540), C21H26N7O14P2, charge -1, SMILES NC(=O)C1=CC=C[N+]([C@@H]2O[C@H](COP(=O)([O-])OP(=O)([O-])OC[C@H]3O[C@@H](N4C=NC5=C4N=CN=C5N)[C@H](O)[C@@H]3O)[C@@H](O)[C@H]2O)=C1
EC numbers: 1.1.1; 1.1.1.-

The same reaction in each source database:
- MetaCyc RXN-11107: D-arabitinol 5-phosphate + NAD+ <=> D-ribulose 5-phosphate + NADH + H+
- ModelSEED rxn21404 (RXN-11107.c): NAD + D-arabitol 5-phosphate = NADH + H+ + D-Ribulose5-phosphate
